ctcf: first multivalent nuclear factor

Organism: Homo sapiens
Source: BioCarta (as imported by the Pathway Interaction Database) ctcfpathway

Steps (the source gives no order; links and order are inferred where one step's product is used by another):

Step 1: Complex assembly
Equation: TGF-beta [extracellular region] + TGF-beta-RI (TGFBR1) => TGF-beta/TGF-beta R1
Where:
  TGF-beta = any of TGF-beta2 (TGFB2), TGF-beta1 (TGFB1), TGF-beta3 (TGFB3)
  TGF-beta/TGF-beta R1 = complex of TGF-beta-RI (TGFBR1), TGF-beta
Followed by: step 2

Step 2: Complex assembly
Equation: T-beta-R-II (TGFBR2) + TGF-beta/TGF-beta R1 => TGF-beta/TGF-beta-R1/TGF-beta-R2
Where:
  TGF-beta/TGF-beta-R1/TGF-beta-R2 = complex of TGF-beta-RI (TGFBR1), TGF-beta, T-beta-R-II (TGFBR2)
Followed by: step 3

Step 3: Complex assembly
Equation: 2 TGF-beta/TGF-beta-R1/TGF-beta-R2 => TGF-beta/TGF-beta/TGF-beta-R1/TGF-beta-R1/TGF-beta-R2/TGF-beta-R2
Where:
  TGF-beta/TGF-beta/TGF-beta-R1/TGF-beta-R1/TGF-beta-R2/TGF-beta-R2 = complex of 2 TGF-beta-RI (TGFBR1), 2 TGF-beta, 2 T-beta-R-II (TGFBR2)
Followed by: step 5, step 4

Step 4
Equation: PP2A (PPP2R5D) => PP2A (PPP2R5D) {active}
Enzyme or catalyst: TGF-beta/TGF-beta/TGF-beta-R1/TGF-beta-R1/TGF-beta-R2/TGF-beta-R2
Followed by: step 9

Step 5
Equation: SMAD => SMAD {active}
Enzyme or catalyst: TGF-beta/TGF-beta/TGF-beta-R1/TGF-beta-R1/TGF-beta-R2/TGF-beta-R2
Where:
  SMAD = any of SMAD4, SMAD8, SMAD5, SMAD1, SMAD6
  SMAD {active} = any of SMAD4, SMAD8, SMAD5, SMAD1, SMAD6
Followed by: step 16

Step 6: Complex assembly
Equation: B-cell antigen [extracellular region] + BCR complex => B-cell antigen/BCR complex
Where:
  BCR complex = complex of BCR, 2 CD79A, 2 CD79B
  B-cell antigen/BCR complex = complex of B-cell antigen, BCR, 2 CD79A, 2 CD79B
Followed by: step 20, step 7, step 10

Step 7
Equation: FRAP (MTOR) => FRAP (MTOR) {active}
Enzyme or catalyst: B-cell antigen/BCR complex
Followed by: step 8

Step 8
Equation: PP2A (PPP2R5D) => PP2A (PPP2R5D) {active}
Enzyme or catalyst: FRAP (MTOR) {active}
Followed by: step 9

Step 9
Equation: p70S6K (RPS6KB1) {active} => p70S6K (RPS6KB1)
Enzyme or catalyst: PP2A (PPP2R5D) {active}
Followed by: step 10

Step 10
Equation: p70S6K (RPS6KB1) => p70S6K (RPS6KB1) {active}
Enzyme or catalyst: B-cell antigen/BCR complex
Followed by: step 9, step 11, step 14

Step 11
Equation: CTCF => CTCF {active}
Takes place in: nucleus
Enzyme or catalyst: p70S6K (RPS6KB1) {active}
Followed by: step 12, step 17, step 19

Step 12: Gene expression
Product: c-MYC
Takes place in: nucleus
Negative regulators: CTCF {active}
Followed by: step 13, step 14

Step 13
Equation: c-MYC => c-MYC {active}
Takes place in: nucleus
Enzyme or catalyst: PI3K {active}
Where:
  PI3K {active} = complex of PI3K regulatory subunit polypeptide 1 (PIK3R1), phosphatidylinositol-4,5-bisphosphate 3-kinase (PIK3CA)
Followed by: step 15

Step 14
Equation: c-MYC => c-MYC {active}
Takes place in: nucleus
Enzyme or catalyst: p70S6K (RPS6KB1) {active}
Followed by: step 15

Step 15: Gene expression
Product: CTCF
Takes place in: nucleus
Positive regulators: c-MYC {active}
Followed by: step 16, step 11

Step 16
Equation: CTCF => CTCF {active}
Takes place in: nucleus
Enzyme or catalyst: SMAD {active}
Followed by: step 12, step 17, step 19

Step 17: Gene expression
Product: p14arf (CDKN2A)
Positive regulators: CTCF {active} [nucleus]
Followed by: step 18

Step 18
Equation: MDM2 {active} => MDM2
Enzyme or catalyst: p14arf (CDKN2A)

Step 19: Gene expression
Product: p27 (CDKN1B)
Positive regulators: CTCF {active} [nucleus]

Step 20
Equation: phosphatidylinositol-3,4,5-trisphosphate 3-phosphohydrolase (PTEN) => phosphatidylinositol-3,4,5-trisphosphate 3-phosphohydrolase (PTEN) {active}
Enzyme or catalyst: B-cell antigen/BCR complex
Followed by: step 21

Step 21
Equation: PIP3 => PIP2
Enzyme or catalyst: phosphatidylinositol-3,4,5-trisphosphate 3-phosphohydrolase (PTEN) {active}
Followed by: step 22

Step 22
Equation: PIP2 => PIP3
Enzyme or catalyst: PI3K {active}
Followed by: step 21

Members (23): BCR, CD79A, CD79B, CDKN1B, CDKN2A, CTCF, MDM2, MTOR, MYC, PIK3CA, PIK3R1, PPP2R5D, PTEN, RPS6KB1, SMAD1, SMAD4, SMAD5, SMAD6, TGFB1, TGFB2, TGFB3, TGFBR1, TGFBR2